Left side:
- 3-oxoeicosanoyl-[ACP]: GENERIC:10620; reactive part O-(S-3-oxoeicosanoylpantetheine-4'-phosphoryl)-L-serine residue (CHEBI:83440)
- NADPH [NADPH(4−)]: CHEBI:57783; formula C21H26N7O17P3, charge -4; SMILES NC(=O)C1=CN([C@@H]2O[C@H](COP(=O)([O-])OP(=O)([O-])OC[C@H]3O[C@@H](n4cnc5c(N)ncnc54)[C@H](OP(=O)([O-])[O-])[C@@H]3O)[C@@H](O)[C@H]2O)C=CC1
- H(+) [hydron]: CHEBI:15378; formula H, charge 1; SMILES [H+]
Right side:
- 3R-hydroxyeicosanoyl-[ACP]: GENERIC:10619; reactive part O-(S-3R-hydroxyeicosanoylpantetheine-4'-phosphoryl)-L-serine residue (CHEBI:83441)
- NADP(+) [NADP(3−)]: CHEBI:58349; formula C21H25N7O17P3, charge -3; SMILES NC(=O)c1ccc[n+]([C@@H]2O[C@H](COP(=O)([O-])OP(=O)([O-])OC[C@H]3O[C@@H](n4cnc5c(N)ncnc54)[C@H](OP(=O)([O-])[O-])[C@@H]3O)[C@@H](O)[C@H]2O)c1
Reaction SMILES (left to right): *N[C@@H](COP(=O)([O-])OCC(C)(C)[C@@H](O)C(=O)NCCC(=O)NCCSC(=O)CC(=O)CCCCCCCCCCCCCCCCC)C(*)=O.NC(=O)C1=CN([C@@H]2O[C@H](COP(=O)([O-])OP(=O)([O-])OC[C@H]3O[C@@H](N4C=NC5=C4N=CN=C5N)[C@H](OP(=O)([O-])[O-])[C@@H]3O)[C@@H](O)[C@H]2O)C=CC1.[H+]>>*N[C@@H](COP(=O)([O-])OCC(C)(C)[C@@H](O)C(=O)NCCC(=O)NCCSC(=O)C[C@H](O)CCCCCCCCCCCCCCCCC)C(*)=O.NC(=O)C1=CC=C[N+]([C@@H]2O[C@H](COP(=O)([O-])OP(=O)([O-])OC[C@H]3O[C@@H](N4C=NC5=C4N=CN=C5N)[C@H](OP(=O)([O-])[O-])[C@@H]3O)[C@@H](O)[C@H]2O)=C1
Status: approved, chemically balanced.

Literature: PMID:11932442

These participants make up RHEA:43600: 3-oxoeicosanoyl-[ACP] + NADPH + H(+) = 3R-hydroxyeicosanoyl-[ACP] + NADP(+)
